MNXR119609: reaction in the MetaNetX namespace

Reaction: 2-Methyl-3-n-amyl-pyrrole + H2O2 = 2-Methyl-3-n-amyl-dihydropyrrole + O2
Mass and charge balanced.
Compounds:
- 2-Methyl-3-n-amyl-pyrrole (MNXM1100880; keggC:C21572), C10H17N, charge 0, SMILES CCCCCC1=C(C)NC=C1
- H2O2 (MNXM732620; chebi:16240), H2O2, charge 0, SMILES [H]OO[H]
- 2-Methyl-3-n-amyl-dihydropyrrole (MNXM147731; keggC:C21571), C10H19N, charge 0, SMILES CCCCCC1CCN=C1C
- O2 (MNXM735438; chebi:15379), O2, charge 0, SMILES O=O
EC numbers: 1.4.3; 1.4.3.-

The same reaction in each source database:
- MetaCyc RXN-15777: 2-methyl-3-pentyl-4,5-dihydro-3H-pyrrole + dioxygen => 2-methyl-3-pentyl-1H-pyrrole + hydrogen peroxide + H+
- ModelSEED rxn43921: O2 + 2-methyl-3-pentyl-4,5-dihydro-3H-pyrrole = H2O2 + H+ + 2-methyl-3-pentyl-1H-pyrrole
